HOXB13 (Homo sapiens): relations recorded in Comparative Toxicogenomics Database
Gene-to-gene relations here were derived automatically, often by joining two papers through a shared chemical. They need not mean that one gene acts on the other.

HOXB13 controls expression of EDN1 [PMID 31878059]; GOLGA6A [PMID 31878059]; HSPA6 [PMID 31878059]; NR4A2 [PMID 31878059]; OSM [PMID 31878059]; RASD1 [PMID 31878059]; RFPL4A [PMID 31878059]; RGS2 [PMID 31878059]; TNF [PMID 31878059].
HOXB13 is affected by 5-aza-2'-deoxycytidine [PMID 17145863]; CGP 52608 [PMID 28238834]; Copper [PMID 20971185]; N(alpha)-methyl-L-tryptophan [PMID 31054353]; aflatoxin B1 [PMID 27153756]; aristolochic acid A [PMID 33212167]; arsenite(3-) [PMID 23974009]; benzo[a]pyrene [PMID 27901495]; cisplatin [PMID 27392435]; cyclosporin A [PMID 27989131]; geraniol [PMID 27683099]; iron dichloride [PMID 35984750]; methylmercury chloride [PMID 31878059]; paracetamol [PMID 29067470]; perfluorohexanesulfonic acid [PMID 25812627]; perfluorooctanoic acid [PMID 25812627]; silicon dioxide [PMID 25895662].
HOXB13 is in a complex with OSM; RORA.